Possible Homo sapiens genes, matched automatically to the figure's text: NDUFA13, GC, STAT3, STAT1, STAT6, ACSL4, LPCAT3, GSS, ALOX15, GPX4, MTCH1

Caption: Regulation of ferroptosis and STAT signaling pathways by various compounds in cancer models. The figure illustrates the role of key signaling molecules, such as JAK2, STAT3, STAT1, and STAT6, in mediating responses to natural and synthetic compounds targeting different cancer types. Inhibition or activation of these pathways leads to alterations in lipid peroxidation and ferroptosis
Paper: JAK/STAT signaling as a key regulator of ferroptosis: mechanisms and therapeutic potentials in cancer and diseases. Yimeng Dai, et al. Cancer Cell Int. 2025;25(NA). PMC11889932, F6
Pathway figure: Ferroptosis and STAT signaling pathways by various compounds in cancer models
